MNXR131477: alcohol dehydrogenase

Reaction: NADH + nonanal + H(+) = nonan-1-ol + NAD(+)
Mass and charge balanced.
EC numbers: 1.1.1.1 (alcohol dehydrogenase)

The same reaction in each source database:
- SABIO-RK 12742: NAD+ + 1-Nonanol = NADH + H+ + Nonanal
